Organism: Homo sapiens
EC: 2.4.1.17

Function
UDPGT is of major importance in the conjugation and subsequent elimination of potentially toxic xenobiotics and endogenous compounds.

Enzyme or complex: UDP-glucuronosyltransferase 2B10 (UGT2B10, UniProt P36537)